SH2D4A (Homo sapiens): relations recorded in PhosphoSitePlus

SH2D4A has its phosphorylation controlled by AURKB [PMID 18212344, 19276368, 20068231, 21712546, 21857030, 22267324 and 8 more].